TAF2 (Homo sapiens): relations recorded in Comparative Toxicogenomics Database
This database curates links between chemicals and genes. Its gene-to-gene pairs are inferred by rule, often only because both genes are linked to the same chemical, so the cited papers may not show a direct effect.

TAF2 has its state changed by ABCB1 [PMID 25728017, 28903495]; ALAD [PMID 16341691, 19515364, 20510440, 28903495, 30025905, 30081045]; ALDH2 [PMID 28212632, 28903495]; AQP7 [PMID 11972053, 32406909]; AQP9 [PMID 11972053, 19341753, 32406909]; AS3MT [PMID 28537708, 32406909]; BACH1 [PMID 28903495, 36096218]; CTSL [PMID 23968587, 32406909]; GCLM [PMID 25728017, 28903495]; GSTO1 [PMID 16930657, 32406909]; GSTT1 [PMID 25728017, 28903495]; HECTD4 [PMID 28212632, 28903495]; MT2A [PMID 22005883, 28903495]; MYL2 [PMID 28212632, 28903495]; PNP [PMID 12928150, 19248796, 32406909]; SLC11A2 [PMID 25483413, 28903495]; SLC4A7 [PMID 17687451, 28903495]; SLCO1B1 [PMID 16479312, 32406909]; STIM1 [PMID 24953315, 28903495]; TRPC1 [PMID 24953315, 28903495]; VDR [PMID 19515364, 20692022, 23433214, 28903495].
TAF2 is affected by Aroclor 1254 [PMID 16934159]; CGP 52608 [PMID 28238834]; FR900359 [PMID 37730182]; Lactic Acid [PMID 30851411]; Resveratrol [PMID 23557933]; Selenium [PMID 19244175]; arsenite(3-) [PMID 32406909]; caffeine [PMID 35688186]; cisplatin [PMID 27392435]; cylindrospermopsin [PMID 24921660]; dicrotophos [PMID 28302478]; doxorubicin [PMID 29803840]; hydrogen peroxide [PMID 20044591]; irinotecan [PMID 15956246]; lead(0) [PMID 28903495]; valproic acid [PMID 25979313].
TAF2 is in a complex with G3BP1; RORA.